MAN2A1 (Homo sapiens): relations recorded in Recon X
Pathway Commons derived these pairs by rule from the database's reactions. Any PMIDs belong to those reactions, and may not test the pair.

MAN2A1 catalyses a step that follows the step catalysed by MGAT1 [PMID 1702225, 1827260, 8524845, 12621063, 16754854, 17466984].
MAN2A1 catalyses a step that precedes the step catalysed by MGAT2 [PMID 7635144, 8524845, 8808595, 11228641, 12417412, 12621063 and 4 more].
MAN2A1 controls production of D-mannose [PMID 8524845].